Reaction: L-leucine + L-asparagine + L-glutamate = Glutaminyl-Asparaginyl-Leucine + 2 H2O
Mass and charge balanced.
Compounds:
- L-leucine (MNXM1106761; chebi:57427), C6H13NO2, charge 0, SMILES CC(C)C[C@H]([NH3+])C(=O)[O-]
- L-asparagine (MNXM1107821; chebi:58048), C4H8N2O3, charge 0, SMILES NC(=O)C[C@H]([NH3+])C(=O)[O-]
- L-glutamate (MNXM741173; chebi:29985), C5H8NO4, charge -1, SMILES [NH3+][C@@H](CCC(=O)[O-])C(=O)[O-]
- Glutaminyl-Asparaginyl-Leucine (MNXM744714; biggM:gluasnleu), C15H25N4O7, charge -1, SMILES CC(C)C[C@@H](NC(=O)[C@H](CC(N)=O)NC(=O)[C@H](N)CCC(=O)[O-])C(=O)O
- H2O (WATER; mnx:WATER), H2O, charge 0, SMILES [H]O[H]

The same reaction in each source database:
- BiGG: L-Asparagine + L-Glutamate + L-Leucine = 2 H2O H2O + Glutaminyl-Asparaginyl-Leucine
- VMH: 2 Water + Glutaminyl-Asparaginyl-Leucine => L-glutamate + L-asparagine + L-leucine

Names: Metabolism (Formation/Degradation) of GluAsnLeu

Source identifiers: BiGG GLUASNLEUr, VMH GLUASNLEUr
MetaNetX MNXR157804
